# RBM8A
Organism: Homo sapiens
Identifier: Q9Y5S9
Protein name: RNA-binding protein 8A

Regulation collected from pathway and interaction resources:
1. SRPK1 (SRSF protein kinase 1) inhibits RBM8A [HINT, HPRD, InnateDB, IntAct, PhosphoSite, SIGNOR, iPTMnet, phosphoELM; PMID 23602568, 35271311, 16100109, 25349214]
2. Signalling regulators without a cited paper, each activates RBM8A: AAAS, NUP153, NUP155, NUP188, NUP205, NUP210, NUP214, NUP35, NUP42, NUP43, NUP50, NUP85, NUP88, NUP93, NUP98, POM121, RAE1, RANBP2, SEH1L, TPR [Wang]
3. Signalling regulators without a cited paper, each acts on RBM8A: AKT1 [PhosphoSite]
4. MYC (Myc proto-oncogene protein) induces transcription of RBM8A [DoRothEA-A, HTRI, HTRIdb, RegNetwork, TRED, DoRothEA confidence A; PMID 12747840, 18414489]
5. AR (Androgen receptor) regulates transcription of RBM8A [HTRIdb; PMID 20610535]
6. ESR1 (Estrogen receptor) regulates transcription of RBM8A [HTRIdb; PMID 18414489]
7. hsa-miR-125b targets the mRNA of RBM8A [miRecords; PMID 18056640]
8. Phosphorylation at Ser166 by SRPK1 [HPRD, PhosphoSite, SIGNOR, phosphoELM; PMID 16100109]
9. Phosphorylation at Ser168 by SRPK1 [HPRD, PhosphoSite, SIGNOR, phosphoELM; PMID 16100109]; AKT1 [PhosphoSite]
10. Binding partners, no direction known: ALYREF [HINT, Wang; PMID 11546873, 35271311, 37020021]; CASC3 [HINT, Lit-BM-17, SPIKE; PMID 16209946, 16601204, 16923391, 16931718, 19478851, 26496610, 35271311, 17145710]; DPH1 [HPRD, SPIKE; PMID 11013075, 16189514]; EIF4A3 [HINT, HPRD, IntAct, Lit-BM-17, SPIKE; PMID 14730019, 16209946, 16601204, 16923391, 16931718, 19033377, 19410547, 19417104, 19478851, 20479275, 23084401, 23085716, 28502770, 29301961, 30705154, 35271311, 36867703, 37020021, 20371770, 22961380, 17145710]; IPO13 [HINT, HPRD, Lit-BM-17; PMID 11447110, 23435562]; MAGOH [DIP, HINT, HPRD, HuRI, IntAct, Lit-BM-17, MPPI, SPIKE, Wang; PMID 16170325, 18066079, 19478851, 10662555, 11696323, 11707413, 12730685, 12781131, 14730019, 16209946, 16601204, 16923391, 16931718, 19033377, 19410547, 19417104, 20479275, 23084401, 26496610, 29997244, 33007253, 33961781, 35271311, 35705093, 36867703, 37020021, 22365833, 25416956, 32296183, 32814053, 26186194, 17145710]; MAGOHB [HINT, HPRD, HuRI, IntAct, SPIKE; PMID 26496610, 28502770, 29301961, 30705154, 30728453, 35271311, 16501559, 16189514, 25416956, 32296183]; MCM7 [HPRD, SPIKE; PMID 16189514]; NXF1 [HINT, Wang; PMID 11546874, 11707413]; RNPS1 [HINT, Wang; PMID 11707413, 23084401, 35271311]; UPF3A [HINT, HPRD, IntAct; PMID 11546873, 11546874]; UPF3B [HINT, HPRD, IntAct, SPIKE, Wang; PMID 11546873, 11546874, 12718880, 16209946, 16452507, 16601204, 20479275, 22961380, 23084401]

Intercellular roles and location: intracellular